A biochemical reaction

Equation
Dihydroflavonol + 2-Oxoglutarate + Oxygen <=> Flavonol + Succinate + CO2 + H2O

Compounds
- H2O (C00001, H2O)
- Oxygen (C00007, O2)
- CO2 (C00011, CO2)
- 2-Oxoglutarate (C00026, C5H6O5)
- Succinate (C00042, C4H6O4)
- Flavonol (C01495, C15H10O3)
- Dihydroflavonol (C15570, C15H12O3)

Substrate-product pairs
- Flavonol / Dihydroflavonol (RC00657)

This reaction is dihydroflavonol,2-oxoglutarate:oxygen oxidoreductase.
KEGG reaction R07368

Enzymes
- flavonol synthase (EC 1.14.20.6)

Cross-references
- RHEA: 21091
